Drug group: Linaprazan
KEGG drug group DG03371

Class
Gastrointestinal agent
DG01975  Agents for peptic ulcer
DG01646  Proton pump inhibitor (PPI)

Members
D13197  Linaprazan glurate (USAN/INN)
D13198  Linaprazan glurate hydrochloride (USAN)
